Pathway: L-serine biosynthesis
Organism: Mycobacterium bovis (strain ATCC BAA-935 / AF2122/97)

Class: Amino-acid biosynthesis

Sub-pathway: L-serine from 3-phospho-D-glycerate
Step 1 of 3: D-3-phosphoglycerate dehydrogenase, gene serA (BQ2027_MB3020C), UniProt P0A545, EC 1.1.1.95, 1.1.1.399
  (2R)-3-phosphoglycerate + NAD(+) = 3-phosphooxypyruvate + NADH + H(+) [RHEA:12641]
  (R)-2-hydroxyglutarate + NAD(+) = 2-oxoglutarate + NADH + H(+) [RHEA:49612]
Step 2 of 3: Putative phosphoserine aminotransferase, gene serC (BQ2027_MB0908C), UniProt P63515, EC 2.6.1.52
  O-phospho-L-serine + 2-oxoglutarate = 3-phosphooxypyruvate + L-glutamate [RHEA:14329]
  4-(phosphooxy)-L-threonine + 2-oxoglutarate = (R)-3-hydroxy-2-oxo-4-phosphooxybutanoate + L-glutamate [RHEA:16573]
  Cofactors: pyridoxal 5'-phosphate
  Location: Cytoplasm
  Function: Catalyzes the reversible conversion of 3-phosphohydroxypyruvate to phosphoserine and of 3-hydroxy-2-oxo-4-phosphonooxybutanoate to phosphohydroxythreonine.
  Evidence for the pathway: by sequence model
